Relations of Homo sapiens EMSLR in Comparative Toxicogenomics Database, through Pathway Commons

EMSLR is affected by 17beta-estradiol [PMID 31614463]; S-(1,2-dichlorovinyl)-L-cysteine [PMID 35811015]; aristolochic acid A [PMID 33212167]; lipopolysaccharide [PMID 35811015]; sodium arsenite [PMID 34032870].